Pathway figure: Secretory pathway Ca2+-ATPase SPCA2 regulates mitochondrial respiration and DNA damage response through store-independent calcium entry
Paper: Secretory pathway Ca2+-ATPase SPCA2 regulates mitochondrial respiration and DNA damage response through store-independent calcium entry. Monish Ram Makena, et al. Redox Biol. 2022 Apr;50:102240. PMC8783100, GA1
Possible Homo sapiens genes, matched automatically to the figure's text: ORAI1, ATP2C2, WARS1, TP53, TP63, TP73, ATR, ANTXR1, MMAB, SERPINA2, ATM

Caption: Figure
